Proposed ancestral TRI cluster based on the distribution of TRI genes among fungi examined in the current study
Evolution of structural diversity of trichothecenes, a family of toxins produced by plant pathogenic and entomopathogenic fungi. Robert H. Proctor, et al. PLoS Pathog. 2018 Apr;14(4):e1006946. PMC5897003, F12

(A) Proposed ancestral TRI cluster based on the distribution of TRI genes among fungi examined in the current study. (B) Proposed ancestral trichothecene biosynthetic pathway based on inferred gene content of the ancestral TRI cluster and knowledge of TRI gene functions. (C) The presence of two acetyl/acyl transferase genes in the proposed ancestral cluster raises the possibility of a branch at the end of the ancestral pathway that would result in the formation of two trichothecene analogs: 4-acetyl EPT and 4-butenoyl EPT.

Candidate Homo sapiens genes, from OCR of the figure and alias matching: LGI1
